Integrated metabolome and transcriptome analysis of the anthocyanin biosynthetic pathway in relation to color mutation in miniature roses
Integrated metabolome and transcriptome analysis of the anthocyanin biosynthetic pathway in relation to color mutation in miniature roses. Jiaojiao Lu, et al. BMC Plant Biol. 2021;21:257. PMC8176584, F5

Flavonoid biosynthesis pathway and the differential metabolites of petals in miniature rose cultivar Neptune King (H) and natural mutant Queen (S). The red dots represent the up-regulated metabolites
